Lipoprotein biosynthesis (signal peptide cleavage) in Escherichia coli O81 (strain ED1a)

Class: Protein modification

Member: Lipoprotein signal peptidase, gene lspA (ECED1_0024), UniProt B7MNN2, EC 3.4.23.36
  Release of signal peptides from bacterial membrane prolipoproteins. Hydrolyzes -Xaa-Yaa-Zaa-|-(S,diacylglyceryl)Cys-, in which Xaa is hydrophobic (preferably Leu), and Yaa (Ala or Ser) and Zaa (Gly or Ala) have small, neutral side chains.
  Location: Cell inner membrane; Multi-pass membrane protein
  Function: This protein specifically catalyzes the removal of signal peptides from prolipoproteins.
  Evidence for the pathway: by sequence model
